CDK9: innate immunity interactions
Curated in InnateDB. Organism: Homo sapiens.

CCNT1 physically associates with CDK9 (physical association). anti tag coimmunoprecipitation, epithelial cell, embryonic kidney cell line, PMID 22012619
CCNT1 physically associates with CDK9 (physical association). anti tag coimmunoprecipitation, epithelial cell, embryonic kidney cell line, PMID 22988298
CDK9 physically associates with EPSTI1 promoter (physical association; EPSTI1 DNA). chromatin immunoprecipitation assay, epithelial cell, embryonic kidney cell line, PMID 24623795
CDK9 physically associates with PARP12 promoter (physical association). chromatin immunoprecipitation assay, epithelial cell, embryonic kidney cell line, PMID 24623795